Comparative Genomics Underlines Multiple Roles of Profftella, an Obligate Symbiont of Psyllids: Providing Toxins, Vitamins, and Carotenoids
Comparative Genomics Underlines Multiple Roles of Profftella, an Obligate Symbiont of Psyllids: Providing Toxins, Vitamins, and Carotenoids. Atsushi Nakabachi, et al. Genome Biol Evol. 2020 Nov;12(11):1975-1987. PMC7643613, F5

Biosynthetic pathway of carotenoids, the steps of which are catalyzed by CrtB (phytoene synthase), CrtI (phytoene desaturase), and CrtY (lycopene beta-cyclase). GGPP, geranylgeranyl diphosphate.
